Organism: Homo sapiens
Source: UniProt tissue, tissue

Members (3):
1. CORIN, HSD17B7, NPNT

Category: Pregnant uterus